Pathway: phospholipid metabolism
Organism: Chlamydia felis (strain Fe/C-56) (Chlamydophila felis)

Class: Lipid metabolism

Member: Phosphate acyltransferase, gene plsX (CF0208), UniProt Q255Q8, EC 2.3.1.274
  a fatty acyl-[ACP] + phosphate = an acyl phosphate + holo-[ACP] [RHEA:42292]
  Location: Cytoplasm
  Function: Catalyzes the reversible formation of acyl-phosphate (acyl-PO(4)) from acyl-[acyl-carrier-protein] (acyl-ACP). This enzyme utilizes acyl-ACP as fatty acyl donor, but not acyl-CoA.
  Evidence for the pathway: by sequence model
